# KIF3 complex variant AC-KAP3
Organism: Homo sapiens
Complex Portal accession: CPX-3200
Also called: heterotrimeric kinesin-2 motor complex KIF3; cytoplasmic motor protein complex KIF3
Assembly: Heterotrimer

Cytoplasmic, kinesin-2 motor complex involved in tethering the chromosomes to the spindle pole and in chromosome movement. Microtubule-based anterograde translocator for membranous organelles. Exhibits plus end-directed microtubule sliding activity (in vitro). This trimeric kinesin motor complex may regulate the membrane binding of the KIF3A/KIF3C dimer (CPX-3199).

Properties: KIFA3 (KAP3) binds to the tail domain of the KIF3A/KIF3C heterodimer (CPX-3199) to form the heterotrimeric KIF3 complex.

Gene Ontology: chromosome movement towards spindle pole (GO:0051305); intraciliary anterograde transport (GO:0035720); plus-end-directed vesicle transport along microtubule (GO:0072383); kinesin complex (GO:0005871); plus-end-directed microtubule motor activity (GO:0008574); microtubule binding (GO:0008017); ATP binding (GO:0005524)

Components:
KIF3C (Kinesin-like protein KIF3C, UniProt O14782), 1 copy
KIFAP3 (Kinesin-associated protein 3, UniProt Q92845), 1 copy
KIF3A (Kinesin-like protein KIF3A, UniProt Q9Y496), 1 copy

Evidence: biological system reconstruction evidence based on paralogy evidence used in manual assertion (ECO:0005546)
References: PMID 23750925